MED13 (Homo sapiens): relations recorded in Comparative Toxicogenomics Database
Pathway Commons computed the links between genes from records about chemicals. Many just mean that two genes share a chemical or a treatment in the cited papers.

MED13 has its state changed by AQP7 [PMID 11972053, 32406909]; AQP9 [PMID 11972053, 19341753, 32406909]; AS3MT [PMID 28537708, 32406909]; CTSL [PMID 23968587, 32406909]; GSTO1 [PMID 16930657, 32406909]; PNP [PMID 12928150, 19248796, 32406909]; SLCO1B1 [PMID 16479312, 32406909].
MED13 is affected by 2,2',4,4'-Tetrabromodiphenyl ether [PMID 19095052]; FR900359 [PMID 37730182]; N(alpha)-methyl-L-tryptophan [PMID 31054353]; acrylamide [PMID 32763439]; aristolochic acid A [PMID 33212167]; arsenite(3-) [PMID 32406909]; benzo[a]pyrene [PMID 30157460]; benzo[a]pyrene diol epoxide I [PMID 19150397]; benzo[e]pyrene [PMID 30157460]; butanal [PMID 26079696]; caffeine [PMID 35688186]; carbamazepine [PMID 24752500]; cobalt dichloride [PMID 19320972, 19376846]; copper(II) oxide [PMID 22077320]; coumarin [PMID 35688186]; cyclosporin A [PMID 25562108]; cylindrospermopsin [PMID 24921660]; diclofenac [PMID 24752500]; doxorubicin [PMID 29803840]; geldanamycin [PMID 26705709]; irinotecan [PMID 18927307]; lead(0) [PMID 19921347]; methapyrilene [PMID 30157460]; methylmercury chloride [PMID 28001369]; nickel dichloride [PMID 17312168].
MED13 is affected by oxybenzone [PMID 36581016]; quercetin [PMID 35688186]; thimerosal [PMID 27188386]; trichostatin A [PMID 24935251]; valproic acid [PMID 23179753, 25979313, 27188386, 28001369, 29154799]; vorinostat [PMID 27188386].
MED13 is in a complex with G3BP1.